platelet-derived growth factor receptor alpha
KEGG ortholog K04363
Symbol: PDGFRA, CD140A
EC: 2.7.10.1

## Pathways
  EGFR tyrosine kinase inhibitor resistance (map01521)
  MAPK signaling pathway (map04010)
  Ras signaling pathway (map04014)
  Rap1 signaling pathway (map04015)
  Calcium signaling pathway (map04020)
  Phospholipase D signaling pathway (map04072)
  Endocytosis (map04144)
  PI3K-Akt signaling pathway (map04151)
  Focal adhesion (map04510)
  Integrin signaling (map04518)
  Cadherin signaling (map04519)
  Gap junction (map04540)
  JAK-STAT signaling pathway (map04630)
  Regulation of actin cytoskeleton (map04810)
  Human cytomegalovirus infection (map05163)
  Pathways in cancer (map05200)
  MicroRNAs in cancer (map05206)
  Glioma (map05214)
  Prostate cancer (map05215)
  Melanoma (map05218)
  Central carbon metabolism in cancer (map05230)
  Choline metabolism in cancer (map05231)

## Diseases
  Glioma (H00042)
  Chronic eosinophilic leukemia (H01590)
  Gastrotintestinal stromal tumor (H01591)
  Hypereosinophilic syndrome (H01599)

## Functional classification
  KEGG Orthology (KO) > Brite Hierarchies > Protein families: metabolism > Protein kinases
  KEGG Orthology (KO) > Brite Hierarchies > Protein families: signaling and cellular processes > CD molecules
  Enzymes > 2. Transferases > 2.7  Transferring phosphorus-containing groups > 2.7.10  Protein-tyrosine kinases > 2.7.10.1  receptor protein-tyrosine kinase
  Protein kinases > Receptor tyrosine kinases (RTK) > PDGFR family [OT]
  CD molecules > Proteins

## Genes in model organisms
  Homo sapiens (human): PDGFRA
  Mus musculus (house mouse): Pdgfra
  Rattus norvegicus (rat): Pdgfra
  Danio rerio (zebrafish): pdgfra

## Cross-references
  GO: 0005018

## References
  Claesson-Welsh L et al. cDNA cloning and expression of the human A-type platelet-derived growth factor (PDGF) receptor establishes structural similarity to the B-type PDGF receptor. Proc Natl Acad Sci U S A 86:4917-21 (1989) PMID:2544881
  Vassbotn FS et al. Negative feedback regulation of human platelets via autocrine activation of the platelet-derived growth factor alpha-receptor. J Biol Chem 269:13874-9 (1994) PMID:8188664
